Alkylated DNA repair protein alkB homolog 8 (gene ALKBH8, UniProt Q96BT7, HMDBP11612, locus 11q22.3); also called Probable alpha-ketoglutarate-dependent dioxygenase ABH8, S-adenosyl-L-methionine-dependent tRNA methyltransferase ABH8, tRNA (carboxymethyluridine(34)-5-O)-methyltransferase ABH8

Organism: Homo sapiens
EC: 2.1.1.229
Specific function: Catalyzes the methylation of 5-carboxymethyl uridine to 5-methylcarboxymethyl uridine at the wobble position of the anticodon loop in tRNA. Catalyzes the last step in the formation of 5-methylcarboxymethyl uridine at the wobble position of the anticodon loop in target tRNA. Has a preference for tRNA(Arg) and tRNA(Glu), and does not bind tRNA(Lys). Required for normal survival after DNA damage. May inhibit apoptosis and promote cell survival and angiogenesis.
Domains: DUF1891 (PF09004)

Reactions
S-Adenosylmethionine + carboxymethyluridine(34) in tRNA = S-Adenosylhomocysteine + 5-(2-methoxy-2-oxoethyl)uridine(34) in tRNA (experimental data)

Associated metabolites
S-Adenosylmethionine; S-Adenosylhomocysteine

Gene Ontology
Biological process: response to DNA damage stimulus
Cellular component: nucleus; microtubule cytoskeleton; cytosol
Molecular function: metal ion binding; RNA binding; tRNA (uracil) methyltransferase activity; oxidoreductase activity, acting on paired donors, with incorporation or reduction of molecular oxygen, 2-oxoglutarate as one donor, and incorporation of one atom each of oxygen into both donors